# PRKACA (protein kinase cAMP-activated catalytic subunit alpha)

Organism: Homo sapiens
Source: OmniPath curated transcription factor targets

Targets, with the resources that list them (1):
- EHMT2 (euchromatic histone lysine methyltransferase 2): KEGG
